EC 3.1.1.1: carboxylesterase (BRENDA) (part 1 of 22)
Reaction: a carboxylic ester + H2O = an alcohol + a carboxylate
Class: Hydrolases > Acting on ester bonds > Carboxylic-ester hydrolases
Synonyms: More, PPE, Acetyl esterase, cholesteryl ester hydrolase, hormone-sensitive lipase, carboxylesterase, CEH, HSL, esterase, carboxyl, carboxylic ester hydrolase, ali-esterase, aliesterase, B-esterase, monobutyrase, cocaine esterase, procaine esterase, methylbutyrase, vitamin A esterase, carboxyesterase, carboxylate esterase, carboxylic esterase, methylbutyrate esterase, triacetin esterase, butyrate esterase, butyryl esterase, carboxylic acid esterase, alpha-carboxylesterase, carboxyl ester hydrolase, propionyl esterase, nonspecific carboxylesterase, esterase D, esterase B, esterase A, CES, CaE, esterase-6, carboxylesterase B, DEHP, aspirin hydrolase, esterase 6A, esterase 1F, esterase 2B, esterase 9A, ME, ACAT, Acyl coenzyme A:cholesterol acyltransferase, Brain carboxylesterase hBr1, Carboxyesterase ES-10, Carboxylesterase-5C, Carboxylic-ester hydrolase, Egasyn, Es-22, ES-HTEL, ES-HVEL, ES-Male, ES-THET, EST-5A, EST-5B, EST-5C, Esterase-22, Esterase-31, HMSE, Kidney microsomal carboxylesterase, Liver microsomal carboxylesterase, Microsomal palmitoyl-CoA hydrolase, Monocyte/macrophage serine esterase, Non-specific carboxylesterase, PI 5.5 esterase, PI 6.1 esterase, Proline-beta-naphthylamidase, EstA, CE1, CE2, EST, esterase B1, ICE, EST2, CES2, ES10, ES4, ES3, CE21p, malathion carboxylesterase, MCE, EstA esterase, EstC, pig liver esterase, PLE, 4-nitrophenyl esterase, carboxyl esterase, carboxylesterase 1, CPT-CE, CE, PrbA, Est1, Est30, AFEST, EstB, LipA, triacylglycerol hydrolase, TGH, acetyl xylan esterase, AcXE, esterase, ES-10, acid retinyl ester hydrolase, AREH, EstP, MAP esterase, BSE, Est55, EstC1, carboxylesterase B1, carboxylesterase 2, Sso P1 carboxylesterase, SshEstI esterase, MT2282, estBB1, PA3859, CXE, EST-4, SSO2517, CES-2, CES1, CE-2, carboxylesterase-2, CarE, CES1A, CbE, ES5, ES6, ES7, ES9, ES11, SeE, COE, prenylated methylated protein methyl esterase, PPMTase, Est-AF, Ces3-1, EST-3, acylcarnitine hydrolase, CES1A1, CES1A2, carboxylesterase 1A2, HCE1, HCE2, cocaine:benzoylecgonine esterase, hCE-2, hiCE, BioHs, BioHe, serine-type carboxylesterase, LIP4, BsE-NP01, EstU1, CES1-b, CES1-c, EstGtA2, CXE1, CCE, CXE10, carboxyl/cholinesterase, JHE-related, JHER, LipC, MeIAA esterase, SABP2's methyl salicylate esterase, MeSA esterase, salicylic acid-binding protein 2, esterase Sso2518, SsoPEst, AF1763, AF1716, ST2026, EstSt7, SiRe0290, SSoP1 CE, STK_00710, Sso-EST1, Sto-Est, ST0071, Est0071, SSO2493, ESt3, Est3 esterase, esterase 2, APE1547, alphaEsterase7, alphaE7, polyisoprenylated methylated protein methyl esterase, PMPMEase, P186_1588, Rsp3690, SshEstI, EStFa, VmoLac, D1CarE5, E3 carboxylesterase, ICXE14, PF2001, Pf2001 esterase, E34Tt, CES2A1, human carboxylesterase 1, hCES1, FpbH, Fluazifop-P-butyl hydrolase, AOPP herbicide carboxylesterase, Fluazifop-P-butyl carboxylesterase, BdB1, porcine liver carboxylesterase, BSE01701, Bacillus esterase, human carboxylesterase 2, mouse carboxylesterase, Ces1c, Ces1d, Ces1e, CE7 AcXE, Axe1NaM1, NaM1, Ces1g, Ces3a, fungus-inducible pepper carboxylesterase, PepEST, kidney bean esterase, pnbA, PnbA1, PnbA2, CaesCCR11, carboxylesterase-1, CE-1, Axe1NaM2, NaM2, mfCES2v3, serine protease-like, carboxylesterase 1C, Est1C, CES 1C, SexiCXE10, general odorant degradation enzyme, GODE, odorant degradation enzyme, ODE, alpha-esterase 7, LcalphaE7, human liver carboxylesterase, Axe1NaM3, NaM3, de-arenethiolase, EstPS1, pyrethroid-hydrolysing esterase
BRENDA pathways: lipid metabolism; non-pathway related
KEGG pathways: Aminobenzoate degradation; Biosynthesis of secondary metabolites; Biosynthesis of unsaturated fatty acids; Drug metabolism - cytochrome P450; Drug metabolism - other enzymes; Fatty acid elongation; Microbial metabolism in diverse environments; Retinol metabolism; Tropane, piperidine and pyridine alkaloid biosynthesis
MetaCyc pathways: 4-hydroxyacetophenone degradation; bacterial bioluminescence; cutin biosynthesis; cyclohexanol degradation; felinine and 3-methyl-3-sulfanylbutan-1-ol biosynthesis; geranyl acetate biosynthesis; methyl indole-3-acetate interconversion; methylsalicylate degradation; monoacylglycerol metabolism (yeast); oleate biosynthesis II (animals and fungi); paraoxon degradation; propane degradation I; retinol biosynthesis; sporopollenin precursors biosynthesis; stearate biosynthesis I (animals); stearate biosynthesis III (fungi); suberin monomers biosynthesis; superpathway of methylsalicylate metabolism

Mentlein, R.; Schumann, M.; Heymann, E. Comparative chemical and immunological characterization of five lipolytic enzymes (carboxylesterases) from rat liver microsomes (1984), Arch. Biochem. Biophys., 234, 612-621.
Organisms: Rattus norvegicus
Protein: 4 independent lipolytic carboxylesterases
Localisation: microsome
Source tissue: liver
Subunits: monomer (x * 61000, gel filtration)
Molecular weight: 60000 Da (gel filtration); 61000 Da (x * 61000, gel filtration)

Hojring, N.; Svensmark, O. Carboxylesterases of human brain extract. Purification and properties of a butyrylesterase (1977), Biochim. Biophys. Acta, 481, 500-514.
Organisms: Homo sapiens
Inhibitors (-): DFP; NEM; paraoxon
Source tissue: brain
Molecular weight: 340000 Da (gel filtration)

Torres, J.L.; Rush, R.S.; Main, A.R. Physical and chemical characterization of a horse serum carboxylesterase (1988), Arch. Biochem. Biophys., 267, 271-279.
Organisms: Equus caballus
Substrates and products: 2-nitrophenyl acetate + H2O -> 2-nitrophenol + acetate; 2-nitrophenyl butyrate + H2O -> 2-nitrophenol + butyrate; 2-nitrophenylpropionate + H2O -> 2-nitrophenol + propionate; 3-nitrophenyl acetate + H2O -> 3-nitrophenol + acetate; 3-nitrophenyl butyrate + H2O -> 3-nitrophenol + butyrate; 4-nitrophenyl butyrate + H2O -> 4-nitrophenol + butyrate; ethyl butyrate + H2O -> ethanol + butyrate; n-butyl n-butyrate + H2O -> n-butanol + n-butyrate; phenyl butyrate + H2O -> phenol + butyrate; phenylthioacetate + H2O -> thiophenol + acetate; phenylthiobutyrate + H2O -> thiophenol + butyrate; phenylthioisobutyrate + H2O -> thiophenol + isobutyrate; phenylthiopentanoate + H2O -> thiophenol + pentanoate; phenylthiopropionate + H2O -> thiophenol + propionate
KM: 0.039 mM for 2-Nitrophenyl butyrate; 0.084 mM for 2-nitrophenyl propionate; 0.21 mM for 3-nitrophenyl acetate; 0.31 mM for 2-Nitrophenyl acetate; 0.5 mM for phenylthioisobutyrate; 0.71 mM for phenylthiobutyrate; 1.1 mM for phenylthiopentanoate; 2 mM for phenylthiopropionate; 3 mM for phenylthioacetate; 6.7 mM for butyl butyrate
kcat: 1.3 s-1 for 2-nitrophenylpropionate; 1.3 s-1 for 3-nitrophenylbutyrate; 1.4 s-1 for 2-nitrophenylbutyrate; 1.6 s-1 for 4-nitrophenylbutyrate; 1.7 s-1 for 2-nitrophenylacetate; 3.5 s-1 for phenylbutyrate; 3.7 s-1 for phenylthioisobutyrate; 4.4 s-1 for ethylbutyrate; 4.4 s-1 for phenylthiobutyrate; 4.6 s-1 for phenylthiopentanoate; 5 s-1 for phenylthioacetate; 8.9 s-1 for phenylthiopropionate; 11.1 s-1 for butyl butyrate
Specific activity: 1.92 µmol/min/mg
Source tissue: serum
Subunits: monomer (1 * 72800, SDS-PAGE)
Molecular weight: 72800 Da (1 * 72800, SDS-PAGE); 72900 Da (gel filtration)

Abouakil, N.; Rogalska, E.; Bonicel, J.; Lombardo, D. Purification of pancreatic carboxylic-ester hydrolase by immunoaffinity and its application of the human bile-salt-stimulated lipase (1988), Biochim. Biophys. Acta, 961, 299-308.
Organisms: Canis lupus familiaris, Homo sapiens, Rattus norvegicus
Substrates and products: 4-nitrophenyl acetate + H2O -> 4-nitrophenol + acetate [Homo sapiens, Rattus norvegicus, Canis lupus familiaris]; cholesterol ester + H2O -> ? [Homo sapiens, Rattus norvegicus, Canis lupus familiaris]
Specific activity: 10 µmol/min/mg [Rattus norvegicus]; 38 µmol/min/mg [Canis lupus familiaris]; 40 µmol/min/mg [Homo sapiens]
Source tissue: pancreas [Homo sapiens]
Post-translational modification: no modification [Homo sapiens]; no modification (not a glycoprotein) [Rattus norvegicus]; side-chain modification [Rattus norvegicus]; side-chain modification (glycoprotein) [Homo sapiens, Canis lupus familiaris]; side-chain modification (4,8% w/w neutral sugar) [Canis lupus familiaris]; side-chain modification (5.8% w/w neutral sugar) [Homo sapiens]

Okada, Y.; Wakabayashi, K. Purification and characterization of esterases D-1 and D-2 from human erythrocytes (1988), Arch. Biochem. Biophys., 263, 130-136.
Organisms: Homo sapiens
Substrates and products: 4-methylumbelliferyl acetate + H2O -> 4-methylumbelliferone + acetate
Inhibitors (-): bis(4-nitrophenyl) phosphate; Hg2+ (HgCl2); NEM; PCMB
KM: 0.022 mM for 4-yethylumbelliferyl acetate
Source tissue: erythrocyte
Subunits: dimer (2 * 35000, SDS-PAGE)
Molecular weight: 35000 Da (2 * 35000, SDS-PAGE); 76000 Da (gel filtration)
Purification: esterase D-1 and esterase D-2

Saboori, A.M.; Newcombe, D.S. Human monocyte carboxylesterase. Purification and kinetics (1990), J. Biol. Chem., 265, 19792-19799.
Organisms: Homo sapiens
Protein: at least 4 major isoenzymes in blood monocytes
Substrates and products: 1-naphthyl acetate + H2O -> 1-naphthol + acetate; 1-naphthyl butyrate + H2O -> 1-naphthol + butyrate; 2-nitrophenyl butyrate + H2O -> 2-nitrophenol + butyrate; 4-nitrophenyl butyrate + H2O -> 4-nitrophenol + butyrate; 4-nitrophenyl pentanoate + H2O -> 4-nitrophenol + pentanoate
Activators (+): ethanol (activates); ethylene glycol (little activating effect, except at high concentrations, 1 M); ethylene glycol monoethyl ether (little activating effect, except at high concentrations, 1 M); methanol (activates); n-butanol (0.1 M, increases activity)
Inhibitors (-): Dimethylsulfoxide; diphenyl carbonate; n-butanol (1 M); NaF; organophosphate compounds; paraoxon; phenol; PMSF; triphenyl phosphate
KM: 0.1 mM for 2-Nitrophenyl butyrate; 0.125 mM for 4-nitrophenyl pentanoate; 0.16 mM for 1-naphthyl acetate; 0.33 mM for 1-naphthyl butyrate
Localisation: membrane
Source tissue: monocyte (at least 4 major isoenzymes)
Post-translational modification: side-chain modification (contains an N-linked high mannose type carbohydrate chain. Two glucosamine and eight mannose molecules per mol of enzyme)
Subunits: trimer (3 * 60000, SDS-PAGE)
Molecular weight: 60000 Da (3 * 60000, SDS-PAGE); 200000 Da (gel filtration)
pH optimum: 8 (hydrolysis of 1-naphthyl butyrate)
pH range: 6-12 (less than 50% of maximal activity at pH less than 6 or more than 12)
Stability: dialysis using nitrocellulose membranes causes a significant loss of activity
Storage: -80°C, 10% glycerol, stable for months

Cain, K.; Reiner, E.; Williams, D.G. The identification and characterization of two separate carboxylesterases in guinea-pig serum (1983), Biochem. J., 215, 91-99.
Organisms: Cavia porcellus
Source tissue: serum
Purification: at least two separate carboxylesterases

Siddalinga Murthy, K.R.; Veerabhadrappa, P.S. Purification, characterization and properties of carboxylesterase from the midgut of the silkworm, Bombyx mori L (1996), Insect Biochem. Mol. Biol., 26, 287-296.
Organisms: Bombyx mori
Substrates and products: 1-naphthyl acetate + H2O -> 1-naphthol + acetate; 1-naphthyl butyrate + H2O -> 1-naphthol + butyrate; 1-naphthyl propionate + H2O -> 1-naphthol + propionate; 2-naphthyl acetate + H2O -> 2-naphthol + acetate; 4-nitrophenyl acetate + H2O -> 4-nitrophenol + acetate; 4-nitrophenyl butyrate + H2O -> 4-nitrophenol + butyrate; 4-nitrophenyl propionate + H2O -> 4-nitrophenol + propionate
Inhibitors (-): dichlorvos; diethylphosphofluoridate; mevinphos; p-nitrophenol; paraoxon; Phosphamidon
KM: 0.055 mM for 1-naphthyl butyrate; 0.143 mM for 1-naphthyl propionate; 0.37 mM for 1-naphthyl acetate; 0.4 mM for p-nitrophenyl butyrate; 1.05 mM for 4-nitrophenyl propionate; 2.86 mM for 4-nitrophenyl acetate; 5 mM for 2-naphthyl acetate
Specific activity: 429.5 µmol/min/mg
Source tissue: midgut
Subunits: dimer (2 * 72000, SDS-PAGE, gel filtration in presence of 8 M urea)
Molecular weight: 72000 Da (2 * 72000, SDS-PAGE, gel filtration in presence of 8 M urea); 144500 Da (gel filtration)
pH optimum: 8.5
Temperature optimum: 45 °C
Thermal stability: 37 °C (20 min, stable); 45 °C (20 min, about 30% loss of activity); 50 °C (20 min, about 50% loss of activity); 55 °C (20 min, about 75 loss of activity)

Hojring, N.; Svensmark, O. Molecular and catalytic properties of a butyrylesterase from human red cells and brain (1988), Arch. Biochem. Biophys., 260, 351-358.
Organisms: Homo sapiens
Substrates and products: 1-naphthyl butyrate + H2O -> 1-naphthol + butyrate; N-acetyl-L-Ala-1-naphthyl ester + H2O -> N-acetyl-L-Ala + 1-naphthol
Inhibitors (-): 4-mercuribenzoate; DFP; DTNB (weak); NEM (weak); organophosphate esters; paraoxon
KM: 0.0076 mM for 1-naphthyl butyrate; 0.211 mM for N-acetyl-L-Ala-1-naphthyl ester
kcat: 48 s-1 for 1-naphthyl butyrate; 651 s-1 for N-acetyl-L-Ala-1-naphthyl ester
Source tissue: brain; erythrocyte
Post-translational modification: no modification (sialic acid or other carbohydrate components can not be detected)
Subunits: tetramer (4 * 85000, SDS-PAGE)
Molecular weight: 85000 Da (4 * 85000, SDS-PAGE); 340000 Da (gel filtration)

De Simone, G.; Manco, G.; Galdiero, S.; Lombardi, A.; Rossi, M.; Pavone, V. Crystallization and preliminary X-ray diffraction studies of the carboxylesterase EST2 from Alicyclobacillus acidocaldarius (1999), Acta Crystallogr. Sect. D, 55, 1348-1349.
Organisms: Alicyclobacillus acidocaldarius
pH optimum: 8
pH stability: 3-5 (unstable); 4 (4°C, 12 h, 80% loss of activity)

Oakeshott, J.G.; Collet, C.; Phillis, R.W.; Nielsen, K.M.; Russell, R.J.; Chambers, G.K.; Ross, V.; Richmond, R.C. Molecular cloning and characterization of esterase-6, a serine hydrolase of Drosophila (1987), Proc. Natl. Acad. Sci. USA, 84, 3359-3363.
Organisms: Drosophila melanogaster
Natural substrates and products: the enzyme plays an important role in the reproductive biology
Names used: esterase-6

Cui, W.; Winter, W.T.; Tannenbaum, S.W.; Nakas, J.P. Purification and characterization of an intracellular carboxylesterase from Arthrobacter viscosus NRRL B-1973 (1999), Enzyme Microb. Technol., 24, 200-208.
Organisms: Rhizobium viscosum, Rhizobium viscosum NRRL B-1973
Substrates and products: 4-nitrophenyl acetate + H2O -> 4-nitrophenol + acetate [Rhizobium viscosum, Rhizobium viscosum NRRL B-1973]; 4-nitrophenyl butyrate + H2O -> 4-nitrophenol + butyrate (weak) [Rhizobium viscosum]; 4-nitrophenyl propionate + H2O -> 4-nitrophenol + propionate [Rhizobium viscosum, Rhizobium viscosum NRRL B-1973]; glucose pentaacetate + H2O -> ? [Rhizobium viscosum, Rhizobium viscosum NRRL B-1973]; ispopropenyl acetate + H2O -> isopropenol + acetate [Rhizobium viscosum]; the enzyme removes acetyl residues from xanthan, alginate, glucose pentaacetate, cellobiose octaacetate [Rhizobium viscosum, Rhizobium viscosum NRRL B-1973]; naphthyl acetate + H2O -> naphthol + acetate [Rhizobium viscosum, Rhizobium viscosum NRRL B-1973]; triacetin + H2O -> acetic acid + glycerol [Rhizobium viscosum]
Inhibitors (-): dithiobis-(2-nitrobenzoic acid) (weak) [Rhizobium viscosum]; Hg2+ (HgCl2) [Rhizobium viscosum]; N-bromosuccinimide [Rhizobium viscosum]; NEM (weak) [Rhizobium viscosum]; PCMB (weak) [Rhizobium viscosum]
KM: 0.0308 mM for 4-nitrophenyl acetate [Rhizobium viscosum]; 0.0558 mM for Glucose pentaacetate [Rhizobium viscosum]
Specific activity: 55.4 µmol/min/mg [Rhizobium viscosum]
Subunits: monomer (1 * 16700, SDS-PAGE) [Rhizobium viscosum]
Molecular weight: 16700 Da (nondenaturing PAGE) [Rhizobium viscosum]
pH optimum: 7.4 [Rhizobium viscosum]
Temperature optimum: 40 °C [Rhizobium viscosum]
Thermal stability: 37 °C (48 h, stable) [Rhizobium viscosum]
Storage: -20°C, stable for several weeks [Rhizobium viscosum]

Tanaka, M.; Lio, T.; Tabata, T. Purification and characterization of a carboxylesterase from rabbit liver lysosomes (1987), J. Biochem., 101, 619-624.
Organisms: Oryctolagus cuniculus
Substrates and products: 4-nitrophenyl acetate + H2O -> 4-nitrophenol + acetate; methyl butyrate + H2O -> methanol + butyrate; tributyrylglycerol + H2O -> butyrate + glycerol
Inhibitors (-): DFP; NaF; PMSF
Specific activity: 24.44 µmol/min/mg
Localisation: lysosome
Source tissue: liver
Subunits: x * 58000, SDS-PAGE
Molecular weight: 58000 Da (x * 58000, SDS-PAGE)
pH optimum: 6-9
pH range: 5-10 (pH 5.0: about 55% of maximal activity, pH 10.0: about 75% of maximal activity)
Thermal stability: 20 °C (3 min, about 15% loss of activity); 40 °C (3 min, 15% loss of activity); 50 °C (3 min, about 40% loss of activity); 60 °C (3 min, 90% loss of activity)

Goullet, P.; Picard, B.; Laget, P.F. Purification and properties of carboxylesterase B of Escherichia coli (1984), Ann. Microbiol., 135A, 375-387.
Organisms: Escherichia coli, Escherichia coli HB17
Substrates and products: 1-naphthyl acetate + H2O -> 1-naphthol + acetate [Escherichia coli, Escherichia coli HB17]; 1-naphthyl butyrate + H2O -> 1-naphthol + butyrate [Escherichia coli, Escherichia coli HB17]; 1-naphthyl propionate + H2O -> 1-naphthol + propionate [Escherichia coli, Escherichia coli HB17]; 2-naphthyl acetate + H2O -> 2-naphthol + acetate [Escherichia coli, Escherichia coli HB17]; 2-naphthyl butyrate + H2O -> 2-naphthol + butyrate [Escherichia coli]; 2-naphthyl propionate + H2O -> 2-naphthol + propionate [Escherichia coli, Escherichia coli HB17]
Inhibitors (-): 2-mercaptoethanol [Escherichia coli]; Cu2+ (1 mM, 14% loss of activity) [Escherichia coli]; DFP [Escherichia coli]; Fe2+ (1 mM, 10% loss of activity) [Escherichia coli]; Hg2+ (1 mM, 50% loss of activity) [Escherichia coli]; Zn2+ (1 mM, 75% loss of activity) [Escherichia coli]
KM: 0.25 mM for 1-naphthyl acetate [Escherichia coli]
Molecular weight: 57000 Da (gel filtration) [Escherichia coli]
pH optimum: 7.4 [Escherichia coli]
pH range: 6-8.5 (pH 6.0: about 30% of maximal activity, pH 8.5: about 40% of maximal cativity) [Escherichia coli]
pH stability: 3 (30 min, complete inactivation) [Escherichia coli]; 4 (30 min, 80% loss of activity) [Escherichia coli]; 5 (unstable below) [Escherichia coli]; 6-10 (30 min, stable) [Escherichia coli]
Thermal stability: 60 °C (10 min, 50% loss of activity) [Escherichia coli]; 70 °C (10 min, complete loss of activity) [Escherichia coli]
Names used: carboxylesterase B [Escherichia coli]

Krell, H.W.; Sandermann, H. Plant biochemistry of xenobiotics. Purification and properties of a wheat esterase hydrolyzing the plasticizer chemical, bis(2-ethylhexyl)phthalate (1984), Eur. J. Biochem., 143, 57-62.
Organisms: Triticum aestivum
Substrates and products: 4-nitrophenyl acetate + H2O -> 4-nitrophenol + acetate; 4-nitrophenyl octanoate + H2O -> 4-nitrophenol + octanoate; bis(2-ethylhexyl)phthalate + H2O -> ?
Inhibitors (-): 4-mercuribenzoate (complete inhibition at 1 mM, 80% inhibition at 0.1 mM); bis(4-nitrophenyl) phosphate (25% inhibition at 1 mM, no inhibition at 0.1 mM); DFP (complete inhibition at 1 mM, 80% inhibition at 0.1 mM); eserine (complete inhibition at 1 mM, 80% inhibition at 0.1 mM); Hg2+ (complete inhibition at 1 mM, 80% inhibition at 0.1 mM; HgCl2); mono-4-nitrophenyl phosphoric acid ester (25% inhibition at 1 mM, no inhibition at 0.1 mM); paraoxon (0.1 mM and 1 mM, complete inhibition); PMSF (75% inhibition at 1 mM, 10% inhibition at 0.1 mM)
KM: 0.005 mM for bis(2-ethylhexyl)phthalate
Subunits: x * 22000, SDS-PAGE
Molecular weight: 22000 Da (x * 22000, SDS-PAGE); 38000 Da (gel filtration)
pH optimum: 6-9
Storage: -70°C, stable for several weeks; 4°C, half-life: about 1 weeks
Names used: DEHP

White, K.N.; Hope, D.B. Partial purification and characterization of a microsomal carboxylesterase specific for salicylate esters from guinea-pig liver (1984), Biochim. Biophys. Acta, 785, 138-147.
Organisms: Cavia porcellus
Substrates and products: aspirin + H2O => acetate + salicylate; cholesterol oleate + H2O -> cholesterol + oleate; n-butyryl salicylate + H2O -> n-butanol + salicylate; n-decanoyl salicylate + H2O -> ? + salicylate; n-hexanoyl salicylate + H2O -> n-hexanol + salicylate; n-octanoyl salicylate + H2O -> ? + salicylate; n-propionyl salicylate + H2O -> n-propionate + salicylate; n-propyl salicylate + H2O -> n-propanol + salicylate; n-valeryl salicylate + H2O -> n-pentanol + salicylate; triolein + H2O -> oleic acid + glycerol
Inhibitors (-): bis(4-nitrophenyl) phosphate; substrate inhibition increases with increasing chain length of the fatty acid on the ester
KM: 0.132 mM for n-Decanoyl salicylate; 0.21 mM for n-Octanoyl salicylate; 0.447 mM for aspirin; 0.576 mM for n-Propionyl salicylate; 0.679 mM for n-Hexanoyl salicylate; 0.799 mM for n-Butyryl salicylate; 0.983 mM for n-valeryl salicylate
Localisation: microsome
Source tissue: liver
Subunits: monomer (1 * 57100, SDS-PAGE)
Molecular weight: 54300 Da (gel filtration); 57100 Da (1 * 57100, SDS-PAGE)
pH optimum: 7-8.5
pH range: 5.5-9 (pH 5.5: about 55% of maximal activity, pH 9.0: about 80% of maximal activity)
Purification: aspirin hydrolase, partial
Names used: aspirin hydrolase

Wang, C.S.; Kloer, H.U. Kinetic properties of human pancreatic carboxylesterase (1983), Biochim. Biophys. Acta, 754, 142-149.
Organisms: Homo sapiens
Reaction and mechanism: a carboxylic ester + H2O = an alcohol + a carboxylate (rapid-equilibrium random mechanism)
Substrates and products: 4-nitrophenyl acetate + H2O -> 4-nitrophenol + acetate; cholesterol oleate + H2O -> cholesterol + oleate; triolein + H2O -> ?
Activators (+): taurocholate (activates); taurocholate (non-essential activator)
KM: 1.3 mM for 4-nitrophenyl acetate (enzyme from human milk); 1.3 mM for cholesterol oleate (enzyme from human pancreas); 1.5 mM for 4-nitrophenyl acetate (enzyme from human pancreas); 2 mM for cholesterol oleate (enzyme from human milk); 3.9 mM for triolein (enzyme from human pancreas); 8.3 mM for triolein (enzyme from human milk)
Source tissue: milk; pancreas

Tsujita, T.; Okuda, H. Human liver carboxylesterase. Properties and comparison with human serum carboxylesterase (1983), J. Biochem., 94, 793-797.
Organisms: Homo sapiens
Protein: monomeric and trimeric enzyme form
Substrates and products: butyrylthiocholine + H2O -> butyric acid + thiocholine (activity of serum enzyme, no activity of liver enzyme); methyl butyrate + H2O -> methanol + butyrate; tributyrylglycerol + H2O -> butyrate + glycerol
Inhibitors (-): neostigmine (serum enzyme is inhibited, liver enzyme is not affected); p-trimethylammoniumanilinium dichloride (serum enzyme is inhibited, liver enzyme is not affected); PMSF
KM: 0.11 mM for methyl butyrate (serum enzyme)
Source tissue: liver; serum
Subunits: monomer (1 * 61000, liver enzyme, SDS-PAGE); trimer (3 * 61000, liver enzyme, SDS-PAGE)
Molecular weight: 61000 Da (1 * 61000, liver enzyme, SDS-PAGE); 61000 Da (3 * 61000, liver enzyme, SDS-PAGE); 62000 Da (liver enzyme, monomeric enzyme form, gel filtration in 0.1 M acetate buffer); 180000 Da (liver enzyme, trimeric form, gel filtration in 50 mM Tris-HCl, pH 7.5, 200 mM KCl)
pH optimum: 8 (hydrolysis of methyl butyrate, liver and serum enzyme); 8.3 (hydrolysis of butyrylcholine, serum enzyme)
pH range: 5-10 (pH 5.0: about 40% of maximal activity, pH 10: about 35% of maximal activity)

Oehm, H.C.; de Looze, S.; Ronai, A.; von Deimling, O. Purification and characterization of esterase 6A, a trimeric esterase of the house mouse (Mus musculus) (1982), Eur. J. Biochem., 129, 157-163.
Organisms: Mus musculus
Substrates and products: 4-nitrophenyl hexanoate + H2O -> 4-nitrophenol + hexanoate
KM: 0.004 mM for 4-nitrophenyl hexanoate
kcat: 12 s-1 for 4-nitrophenyl hexanoate
Specific activity: 6.7 µmol/min/mg
Source tissue: lung
Post-translational modification: no modification (not a glycoprotein)
Subunits: trimer (3 * 60200, SDS-PAGE)
Molecular weight: 60200 Da (3 * 60200, SDS-PAGE); 184000 Da (gel filtration)
pH optimum: 7.8 (hydrolysis of 4-nitrophenyl hexanoate)
Stability: stable to repeated thawing and refreezing
Storage: -70°C, stable for at least 3 months
Names used: esterase 6A

Tsujita, T.; Okuda, H.; Yamasaki, N. Purification and some properties of carboxylesterase of rat adipose tissue (1982), Biochim. Biophys. Acta, 715, 181-188.
Organisms: Rattus norvegicus
Substrates and products: 1-monocaprylylglycerol + H2O -> caprylic acid + glycerol (27% of the activity with tributyrin); 1-monolauroyl-glycerol + H2O -> lauric acid + glycerol (10.0% of the activity with tributyrin); 1-monomyristoyl-glycerol + H2O -> myristic acid + glycerol (11.6% of the activity with tributyrin); 1-monopalmitin + H2O -> palmitic acid + glycerol (3.8% of the activity with tributyrin); 1-monostearin + H2O -> stearic acid + glycerol (1.6% of the activity with tributyrin); 2-monopalmitin + H2O -> palmitic acid + glycerol (2.6% of the activity with tributyrin); methyl butyrate + H2O -> methanol + butyrate; tributyrylglycerol + H2O -> butyrate + glycerol; tricaproin + H2O -> caproic acid + glycerol (19.2% of the activity with tributyrin); tricaprylin + H2O -> caprylic acid + glycerol (8.1% of the activity with tributyrin)
Inhibitors (-): malathion; O-ethyl O-p-nitrophenyl benzene phosphothioate; sumithion
Specific activity: 83.9 µmol/min/mg
Source tissue: adipose tissue (epididymal)
Post-translational modification: side-chain modification (2.1% carbohydrate)
Subunits: trimer (3 * 65000, SDS-PAGE)
Molecular weight: 65000 Da (3 * 65000, SDS-PAGE); 195000 Da (gel filtration)
pH optimum: 8 (hydrolysis of methyl butyrate)

Heymann, E.; Mentlein, R. Carboxylesterases-amidases (1981), Methods Enzymol., 77, 333-344.
Organisms: Rattus norvegicus
Substrates and products: 1-monooleyl glycerol + H2O -> oleic acid + glycerol; 4-nitrophenyl acetate + H2O -> 4-nitrophenol + acetate; methyl butyrate + H2O -> methanol + butyrate
Inhibitors (-): bis(4-cyanophenyl) phosphate; bis(4-nitrophenyl) phosphate; paraoxon (irreversible)
Localisation: microsome
Source tissue: liver
Storage: -18°C, stable for months

Otto, J.; Ronai, A.; von Deimling, O. Purification and characterization of esterase 1F, the albumin esterase of the house mouse (Mus musculus) (1981), Eur. J. Biochem., 116, 285-291.
Organisms: Mus musculus
Substrates and products: 4-nitrophenyl hexanoate + H2O -> 4-nitrophenol + hexanoate
KM: 0.077 mM for 4-nitrophenyl hexanoate
kcat: 31 s-1 for 4-nitrophenyl hexanoate
Specific activity: 15.9 µmol/min/mg
Source tissue: serum
Post-translational modification: side-chain modification (glycoprotein)
Subunits: x * 75000, SDS-PAGE
Molecular weight: 75000 Da (x * 75000, SDS-PAGE)
pH optimum: 7.7-7.8 (hydrolysis of 4-nitrophenyl hexanoate)
pH range: 7.3-8.4 (pH 7.3: about 95% of maximal activity, pH 8.4: about 80% of maximal activity)
Names used: esterase 1F

Miller, S.K.; Main, A.R.; Rush, R.S. Purification and physical properties of oligomeric and monomeric carboxylesterases from rabbit liver (1980), J. Biol. Chem., 255, 7161-7167.
Organisms: Oryctolagus cuniculus
Protein: monomeric and trimeric enzyme form
Source tissue: liver
Post-translational modification: side-chain modification (the monomeric enzyme form contains 3.3% carbohydrate, the trimeric enzyme form contains 6.9% carbohydrate)
Subunits: monomer (1 * 65300, SDS-PAGE); the monomeric carboxylesterase is not a subunit of the oligomeric carboxylesterase; trimer (3 * 70800, SDS-PAGE)
Molecular weight: 65000 Da (monomeric enzyme form, gel filtration); 65300 Da (1 * 65300, SDS-PAGE); 70800 Da (3 * 70800, SDS-PAGE); 209000 Da (trimeric enzyme form, gel filtration)
Purification: monomeric and trimeric enzyme form

Farb, D.; Jencks, W.P. Different forms of pig liver esterase (1980), Arch. Biochem. Biophys., 203, 214-226.
Organisms: Sus scrofa
Substrates and products: bisphenyl carbonate + H2O -> ?; ethyl thiolacetate + H2O -> ethanol + ethanethioic S-acid
Inhibitors (-): bis(4-nitrophenyl) phosphate
KM: 0.044 mM for bisphenyl carbonate
kcat: 1200 s-1 for bisphenyl carbonate
Source tissue: liver
Subunits: x * 60000, SDS-PAGE
Molecular weight: 60000 Da (x * 60000, SDS-PAGE)
Stability: resistant to complete denaturation by 8 M urea

Lexow, U.; Ronai, A.; von Deimling, O. Purification and characterization of esterase 2B of the house mouse, Mus musculus (1980), Eur. J. Biochem., 107, 123-130.
Organisms: Mus musculus
Substrates and products: 4-nitrophenyl hexanoate + H2O -> 4-nitrophenol + hexanoate
Specific activity: 394.8 µmol/min/mg
Source tissue: kidney
Subunits: monomer (1 * 58000, SDS-PAGE)
Molecular weight: 56000 Da (disc gel electrophoresis); 58000 Da (1 * 58000, SDS-PAGE)
pH optimum: 8.6 (hydrolysis of 4-nitrophenyl hexanoate)
pH range: 7.7-8.8 (pH 7.7: about 75% of maximal activity, pH 8.8: about 90% of maximal activity)
Storage: 4°C, up to 50% loss of activity within 3 h without glycerol, no loss of activity after 3 months in presence of 5% glycerol
Names used: esterase 2B

Kim, K.K.; Hwang, K.Y.; Jang, W.H.; Lee, H.; Yoo, O.J.; Choi, M.U.; Suh, S.W. Crystallization and preliminary X-ray crystallographic analysis of carboxylesterase from Pseudomonas fluorescens (1993), Arch. Biochem. Biophys., 302, 417-419.
Organisms: Pseudomonas fluorescens

Junge, W.; Heymann, E. Characterization of the isoenzymes of pig-liver esterase. 2. Kinetic studies (1979), Eur. J. Biochem., 95, 519-525.
Organisms: Sus scrofa
Protein: isoenzyme I and V
Substrates and products: 4-nitrophenyl acetate + H2O -> 4-nitrophenol + acetate; acetanilide + H2O -> acetate + aniline; butanilicain + H2O -> ?; butanilicain + H2O -> ? (i.e. N-butylglycyl-2-chloro-6-methylanilide); butyrylthiocholine + H2O -> butyric acid + thiocholine; estrone acetate + H2O -> estrone + acetate; methyl butyrate + H2O -> methanol + butyrate; methyl hexanoate + H2O -> methanol + hexanoate; methyl octanoate + H2O -> methanol + octanoate; N-ethylglycine xylidide + H2O -> ?; phenyl acetate + H2O -> phenol + acetate; tributyrylglycerol + H2O -> butyrate + glycerol
Activators (+): acetonitrile (activates isoenzyme I, no increase in activity with isoenzyme V)
Inhibitors (-): acetone (above 0.5 M); bis(4-nitrophenyl) phosphate (0.01 mM, 30 min, 89% loss of activity of isoenzyme V, 97% loss of activity of isoenzyme I); NaF (1 mM, 30 min, 55% loss of activity of isoenzyme I, 2% loss of activity of isoenzyme V); paraoxon (0.001 mM, 30 min, complete inhibition of isoenzyme V, 95% loss of activity of isoenzyme I); physostigmine (0.01 mM, 3 min, no loss of activity of isoenzyme V, 95% loss of activity of isoenzyme I); PMSF (0.01 mM, 30 min, 94% loss of activity of isoenzyme V, 27% loss of activity of isoenzyme I)
KM: 0.04 mM for methyl octanoate (isoenzyme V); 0.043 mM for 4-nitrophenyl acetate (isoenzyme V); 0.05 mM for phenyl acetate (isoenzyme V); 0.22 mM for 4-nitrophenyl acetate (isoenzyme I); 0.4 mM for methyl octanoate (isoenzyme I); 0.43 mM for phenyl acetate (isoenzyme I); 0.6 mM for butanilicain (isoenzyme V); 1.6 mM for butanilicain (isoenzyme I)
Source tissue: liver
pH optimum: 6.5 (hydrolysis of methyl hexanoate, isoenzyme V); 8 (hydrolysis of methyl hexanoate, isoenzyme I)
pH range: 5.5-9 (about 60% of maximal activity at pH 5.5 and at pH 9.0, hydrolysis of methyl hexanoate, isoenzyme V); 5.5-9.5 (pH 5.5: about 45% of maximal activity, pH 9.5: about 80% of maximal activity, hydrolysis of methyl hexanoate, isoenzyme I)

Hashinotsume, M.; Higashino, K.; Hada, T.; Yamamura, Y. Purification and enzymatic properties of rat serum carboxylesterase (1978), J. Biochem., 84, 1325-1333.
Organisms: Rattus norvegicus
Substrates and products: 4-nitrophenyl acetate + H2O -> 4-nitrophenol + acetate; 4-nitrophenyl butyrate + H2O -> 4-nitrophenol + butyrate; 4-nitrophenyl hexanoate + H2O -> 4-nitrophenol + hexanoate; 4-nitrophenyl laurate + H2O -> 4-nitrophenol + lauric acid; 4-nitrophenyl myristate + H2O -> 4-nitrophenol + myristic acid; 4-nitrophenyl octanoate + H2O -> 4-nitrophenol + octanoate; 4-nitrophenyl pentanoate + H2O -> 4-nitrophenol + pentanoate; 4-nitrophenyl propionate + H2O -> 4-nitrophenol + propionate; phenyl acetate + H2O -> phenol + acetate
Inhibitors (-): DFP
KM: 0.0086 mM for 4-nitrophenyl myristate; 0.067 mM for 4-nitrophenyl laurate; 0.15 mM for 4-nitrophenyl octanoate; 0.47 mM for 4-nitrophenyl hexanoate; 0.53 mM for 4-nitrophenyl pentanoate; 1.6 mM for 4-nitrophenyl butyrate; 2.3 mM for 4-nitrophenyl acetate; 3.3 mM for 4-nitrophenyl propionate
Specific activity: 49.5 µmol/min/mg
Source tissue: serum
Molecular weight: 84000 Da (gel filtration)
pH optimum: 6-8.8
Thermal stability: 56 °C (60 min, 30-40% loss of activity)